EC 2.3.1.334: cocaine synthase

Reaction catalysed:
- ecgonine methyl ester + benzoyl-CoA = cocaine + CoA
Comments:
- Isolated from the plant Erythoxylum coca.
- Cinnamoyl-CoA can substitute for benzoyl-CoA.
Class: Transferases (EC 2.-.-.-) > Acyltransferases (EC 2.3.-.-) > Transferring groups other than amino-acyl groups (EC 2.3.1.-)
Rhea reactions: ecgonine methyl ester + benzoyl-CoA = cocaine + CoA (RHEA:81559)
Pathways recorded on its proteins:
- Alkaloid biosynthesis; tropane alkaloid biosynthesis (2)

Swiss-Prot proteins (2 in 2 organisms):
- Erythroxylum coca (Coca plant): CS (A0A059Q4T4)
- Erythroxylum novogranatense (Peruvian coca) (Erythroxylum coca var. novogranatense): CS (A0AAV8T0T3)
